Dinitrofluorobenzene
organism not stated, Comparative Toxicogenomics Database, MeSH D004139

Dinitrofluorobenzene results in increased expression of protein:
- IFNG, IL4, IL5 (PMID 11418644)
